Organism: Escherichia coli K-12 MG1655
Source: EcoCyc 27.1

Steps:
1. formate + CTP + H+ => dCTP + CO2 + H2O (EC 1.1.98.6)
   enzyme: CTP reductase, encoded by nrdD (b4238); activated by ATP, Zn2+; inhibited by dATP; Km CTP 450 µM, CTP 350 µM; evidence: experimental, PMID 7929317, 1460049, 19381696, 24827372, 2648390, 2185465, 7568012. Note: The Km for CTP in the absence of ATP is 4 mM [PMID 7929317].
2. H+ + H2O + dCTP => ammonium + dUTP (EC 3.5.4.13)
   enzyme: dCTP deaminase, encoded by dcd (b2065); inhibited by dTTP, phosphate (competitive), dUTP, phosphate; kcat dCTP 1.24 /s; evidence: experimental, PMID 15539408, 1324907, 17651436, 17996716. Note: The presence of dTTP increases the cooperativity of dCTP saturation; Inhibition by dTTP may be due to stabilization of the inactive form of the enzyme [PMID 17651436].
3. formate + UTP + H+ => dUTP + CO2 + H2O (EC 1.1.98.6)
   enzyme: UTP reductase, encoded by nrdD (b4238); activated by ATP; inhibited by dATP; Km UTP 1000 µM; evidence: experimental, PMID 7929317
4. dUTP + H2O => H+ + dUMP + diphosphate (EC 3.6.1.23, 3.6.1.9)
   enzyme: dUTP pyrophosphohydrolase, encoded by nudI (b2251); Km dUTP 830 µM, dUTP 2200 µM; kcat dUTP 4.7 /s, dUTP 22 /s; evidence: experimental, PMID 16766526, 22941086, 29551348, 31173659
   enzyme: dUTP diphosphatase, encoded by dut (b3640); cofactors: Mg2+; inhibited by dUDP (competitive), EDTA, 2'-deoxyuridine 5'-α,β-imido-diphosphate (competitive), EGTA, o-phenanthroline; Km dUTP 0.59 µM, dUTP 0.28 µM, dUTP 0.2 µM, dUTP 9.9 µM, dUTP 0.21 µM, dUTP 0.5 µM, dUTP 0.18 µM, dUTP 0.22 µM, dUTP 12 µM; kcat dUTP 5.15 /s, dUTP 58.3333 /s, dUTP 5.8 /s, dUTP 6 /s, dUTP 11 /s, dUTP 14.7 /s; evidence: experimental, PMID 346589, 8798636, 319455, 148458, 3030754, 8142479, 8735843, 9261872, 9462846, 12071646, 12721364, 15208312, 17932923, 18597482, 19761402. Note: The activity was first identified in E. coli B [PMID 13868387, 13901467, 14085395] (strain R2 is a variant of E. coli B; noted in [PMID 4291202]).  The pH optimum shown below was determined in potassium phosphate buffer [PMID 346589].  While [PMID 346589] found the presence of Zn2+ in the purified protein, the enzyme purified by [PMID 3030754] lacked Zn2+, but contained substoichiometric amounts of Mg2+. dUTP·Mg2+ is considered to be the true substrate [PMID 8798636]. The enzyme is active even in the absence of a divalent metal ion, with a kcat of 4.5 s^-1 [PMID 12721364].
   follows step 2
5. a 5,10-methylene-tetrahydrofolate + dUMP => dTMP + a 7,8-dihydrofolate (EC 2.1.1.45)
   enzyme: thymidylate synthase, encoded by thyA (b2827); cofactors: Mg2+; activated by 2-mercaptoethanol; inhibited by a 5,10-methylene-tetrahydrofolate (competitive); Km dUMP 2.4 µM, a 5,10-methylene-tetrahydrofolate 15 µM, dUMP 1.3 µM, dUMP 2.7 µM, a 5,10-methylene-tetrahydrofolate 16 µM, a 5,10-methylene-tetrahydrofolate 14 µM, dUMP 10 µM, F-dUMP 110 µM, F-dUMP 113 µM, dUMP 10.4 µM; kcat dUMP 8.7 /s, dUMP 3.6 /s, dUMP 3.2 /s; evidence: experimental, PMID 42538, 370779, 6340111, 3278315, 1932030, 9100016, 23611499, 28715177. Note: The E. coli B enzyme has been studied; e.g. see [PMID 13998281, 5337157, 1095583].  Thymidylate synthase appears to be activated by an interaction with the ribosome [PMID 28715177].
6. dTMP + ATP => dTDP + ADP (EC 2.7.4.12, 2.7.4.13, 2.7.4.9)
   enzyme: dTMP kinase, encoded by tmk (b1098); cofactors: Mg2+; inhibited by dCTP, ATP, Na+, K+, 5-iodo-2'-dUMP (competitive), dTTP, ammonium, dUMP (competitive); Km dUMP 450 µM, dTMP 13 µM, 3'-azido-3'-deoxythymidine 5'-phosphate 30 µM, dTMP 2.7 µM, ATP 8 µM, ATP 40 µM, dTMP 15 µM; kcat 3'-azido-3'-deoxythymidine 5'-phosphate 6 /s, dTMP 15 /s; evidence: experimental, PMID 6319360, 8631667, 9521686, 9696781, 10491164, 34180142, 34280002. Note: The enzyme described in [PMID 4899016] was purified from E. coli B.  ATP is the best phosphoryl donor for the enzyme; CTP results in 24% of the activity compared to ATP [PMID 9696781].
7. dTDP + ATP => dTTP + ADP (EC 2.7.4.6)
   enzyme: dTDP kinase, encoded by adk (b0474); evidence: experimental, PMID 8650159
   enzyme: dTDP kinase, encoded by ndk (b2518); evidence: experimental, PMID 7730286
8. CDP + a reduced NrdH glutaredoxin-like protein => dCDP + an oxidized NrdH glutaredoxin-like protein + H2O (EC 1.17.4.1)
   enzyme: 2'-deoxycytidine diphosphate:oxidized NrdH glutaredoxin-like protein oxidoreductase, encoded by nrdF (b2676) + nrdE (b2675); evidence: computational, experimental, PMID 7809142, 16771665, 18799738. Note: Activity was measured utilizing DTT in place of NrdH [PMID 18799738].
   follows step 12
9. UDP + a reduced NrdH glutaredoxin-like protein => dUDP + an oxidized NrdH glutaredoxin-like protein + H2O (EC 1.17.4.1)
   enzyme: 2'-deoxyuridine 5'-diphosphate:oxidized NrdH glutaredoxin-like protein oxidoreductase, encoded by nrdF (b2676) + nrdE (b2675); evidence: computational, experimental, PMID 7809142, 16771665
10. UDP + a reduced thioredoxin => dUDP + an oxidized thioredoxin + H2O (EC 1.17.4.1)
   enzyme: UDP reductase, encoded by nrdB (b2235) + nrdA (b2234); evidence: experimental, PMID 357894, 67110. Note: Glutaredoxin may substitute for thioredoxin in the reaction.  The reduction of UDP by purified enzyme from Escherichia coli strain KK546 has been shown using a coupled spectrophotometric assay in which the oxidation of NADPH was measured [PMID 357894]. The reduction of [3H]UDP was demonstrated in ether-permeabilized cells of Escherichia coli CR34, a derivative of E. coli K-12 [PMID 67110].
11. dUDP + ATP => dUTP + ADP (EC 2.7.4.6)
   enzyme: dUDP kinase, encoded by ndk (b2518); evidence: computational, PMID 4364654. Note: This reaction was demonstrated using enzyme purified from Salmonella enterica serovar Typhimurium (Salmonella typhimurium) [PMID 4364654].
12. H2O + CTP => H+ + phosphate + CDP (EC 3.6.1.15)
   no enzyme is linked to this step in the database
13. CDP + a reduced thioredoxin => dCDP + an oxidized thioredoxin + H2O (EC 1.17.4.1)
   enzyme: CDP reductase, encoded by nrdB (b2235) + nrdA (b2234); evidence: experimental, PMID 357894. Note: Glutaredoxin may substitute for thioredoxin in the reaction.  The reduction of CDP by purified enzyme from Escherichia coli strain KK546 has been shown using a coupled spectrophotometric assay in which the oxidation of NADPH was measured [PMID 357894].
14. dCDP + ATP => dCTP + ADP (EC 2.7.4.6)
   enzyme: dCDP kinase, encoded by adk (b0474); evidence: experimental, PMID 8650159
   enzyme: dCDP kinase, encoded by ndk (b2518); evidence: computational, PMID 4364654. Note: This reaction was demonstrated using enzyme purified from Salmonella enterica serovar Typhimurium (Salmonella typhimurium) [PMID 4364654].

Genes (16): nrdD, dcd, nudI, dut, thyA, tmk, adk, ndk, nrdF, nrdE, nrdB, nrdA, mazG, trxC, trxA, nrdH

The pathway described above is: superpathway of pyrimidine deoxyribonucleotides de novo biosynthesis (E. coli)

Identifier: PWY0-166
Pathway class: Pyrimidine Deoxyribonucleotides De Novo Biosynthesis
Sub-pathways: pyrimidine deoxyribonucleotides de novo biosynthesis II; pyrimidine deoxyribonucleotides de novo biosynthesis I
Evidence: experimental

Summary:
General Background

Pyrimidine and purine nucleoside triphosphates are the activated precursors of DNA and RNA. Their diphosphates form activated derivatives of other molecules, such as UDP-α-D-glucose, for use in biosynthesis. The pathway for de novo biosynthesis of pyrimidine deoxyribonucleotides is derived from the pathway for superpathway of pyrimidine ribonucleotides de novo biosynthesis as shown above in the pathway links. In addition to de novo biosynthesis, salvage pathways re-utilize exogenous free bases and nucleosides and some of the resulting pyrimidine nucleotides can enter the de novo biosynthesis pathways (see salvage pathways of pyrimidine deoxyribonucleotides and salvage pathways of pyrimidine ribonucleotides). These essential, evolutionarily conserved biosynthetic and salvage pathways are found in both prokaryotes and eukaryotes.

The pyrimidine nucleoside triphosphate products of these pathways are incorporated into DNA (dCTP and dTTP) and RNA (CTP and UTP). The de novo biosynthetic pathways are necessary in order to supply the cell with nucleoside triphosphates for stable RNA and DNA synthesis when precursors are limiting. These biosynthetic pathways consume relatively large amounts of high energy phosphate and reducing power. In Escherichia coli they are regulated both by allosteric enzymes and at the gene expression level in order to conserve resources under different growth conditions.

The pyrimidine nucleotide de novo biosynthetic pathways derive in part from the central metabolic precursors oxaloacetate and D-ribose 5-phosphate. Oxaloacetate from the TCA cycle I (prokaryotic) gives rise to the aspartate family of amino acids and L-aspartate is a precursor of both pyrimidine ribonucleotides and nicotinamide coenzymes (see L-aspartate biosynthesis). The overall pathway begins with the biosynthesis of carbamoyl phosphate from bicarbonate, phosphate from ATP and nitrogen from glutamine. This compound then condenses with L-aspartate to form N-carbamoyl-L-aspartate as shown in pathways superpathway of pyrimidine ribonucleotides de novo biosynthesis and UMP biosynthesis I. The overall pathway branches at carbamoyl phosphate, which is an intermediate in L-arginine biosynthesis (see L-arginine biosynthesis I (via L-ornithine)). The activated intermediate 5-phospho-α-D-ribose 1-diphosphate is derived from D-ribose 5-phosphate and is a precursor in the de novo and salvage pathways for pyrimidine and purine nucleotides, as well as in biosynthetic pathways for nucleotide coenzymes, L-histidine and L-tryptophan (see superpathway of histidine, purine, and pyrimidine biosynthesis and PRPP biosynthesis).

About This Pathway

The pathway shown here illustrates the point at which the pyrimidine ribonucleotides CDP, CTP, UDP and UTP are converted to their corresponding deoxyribonucleotides and the DNA-specific thymine deoxyribonucleoside triphosphate dTTP is formed. Deoxyribonucleotides are synthesized by reduction of ribonucleotides, which is regulated by the rate-limiting enzyme ribonucleotide reductase that carries out reduction at the C2' position. This enzyme has a central role in DNA replication and repair. In E. coli this ribo- to deoxyribo- conversion is catalyzed by aerobic ribonucleoside diphosphate reductase, or anaerobic ribonucleoside triphosphate reductase. Electrons for these reductions are derived from NADPH and are transferred via a reduced thioredoxin, a reduced glutaredoxin, or a reduced flavodoxin.

The ribonucleotide reductase product of genes nrdA and nrdB functions aerobically and under microaerophilic conditions. A normally cryptic enzyme encoded by genes nrdE and nrdF cannot support aerobic or microaerophilic growth in an nrdAB deletion mutant. However, it supports aerobic growth in such a mutant when genes nrdHIEF are overexpressed on a plasmid [PMID 16771665]. It has been speculated that this additional aerobic enzyme may enhance ribonucleotide reductase activity under conditions of oxidative stress. The anaerobic enzyme is encoded by gene nrdD which functions in a multienzyme complex with the products of genes nrdG and fpr. Pathways for the reduction of these reductase enzymes have also been studied [PMID 16771665].

The major pathway for the aerobic, de novo formation of the intermediate dUMP, the immediate precursor of thymine-containing nucleotides, is via phosphorylation of dCDP to dCTP and deamination of dCTP to dUTP which is hydrolyzed to dUMP. This pathway supplies 70-80% of total dUMP [PMID 17651436]. Most of the remainder is presumed to be formed from dUDP, as shown. In E. coli dcd, deoA mutants, an alternate de novo deoxycytidine pathway to dUMP is used that relies on salvage enzymes [PMID 17827303]. Formation of the DNA-specific end product dTTP requires reductive methylation of dUMP to dTMP by 5,10-methylenetetrahydropteroyl mono-L-glutamate catalyzed by thymidylate synthase. Two phosphorylations follow to form dTTP. The first step is catalyzed by the highly specific dTMP kinase, while the second step is catalyzed by the product of gene ndk which also catalyzes two preceding reactions.

Review: Neuhard J. and R.A. Kelln, Biosynthesis and Conversions of Pyrimidines, Chapter 35 in
